A drug group

Class
Neuropsychiatric agent
DG03200  Antipsychotic agent

Name of this drug group: Benzamide antipsychotic
KEGG drug group DG01941

Members
D01226  Sulpiride (JP19/USAN/INN)  <JP>
Sultopride
D08549  Sultopride (INN)
D02208  Sultopride hydrochloride (JAN)  <JP>
Tiapride
D08590  Tiapride (INN)
D01522  Tiapride hydrochloride (JP19)  <JP>
Remoxipride
D02682  Remoxipride (USAN)
D02683  Remoxipride hydrochloride (USAN)
D07310  Amisulpride (INN)  <US>
D07311  Veralipride (INN)
D07312  Levosulpiride (INN)
D01468  Nemonapride (JAN/INN)  <JP>

Comment
ATC code: N05AL
